Gene set variation analysis of the antigen processing and presentation pathway (APP) and the natural killer (NK) cell gene set
Peripheral blood cells inform on the presence of breast cancer: A population-based case–control study. Vanessa Dumeaux, et al. Int J Cancer. 2015 Feb 15;136(3):656-667. PMC4278533, F4

Gene set variation analysis of the antigen processing and presentation pathway (APP) and the natural killer (NK) cell gene set. (a) The APP from KEGG. Overlapping core genes driving the observed association of the APP with the presence of BC within CC1 and CC2 are colored according to their over- (red) or under- (green) expression in BC patients. (b) Boxplot indicating the enrichment scores from gene set variation analysis for the NK cell gene set associated with the gene expression profiles from BC patients (red) and controls (pink) included in CC1, CC2 and CC3 (left). List of genes included in the NK gene set significantly associated to disease status in paired linear analysis with FDR < 0.10 in at least two of the three datasets and their corresponding median fold-changes over all datasets (right). [Color figure can be viewed in the online issue, which is available at wileyonlinelibrary.com.]

Candidate Homo sapiens genes, from OCR of the figure and alias matching: IFNG, TAPBP, CALR, CANX, CTSB, CD4, CIITA, SET, CX3CR1, PLEKHF1, IL2RB, PRF1, OSBPL5, CMKLR1, PDZD4, GNLY, CLIC3, CHST12, ASCL2, NCAM1
